Operon: yciI
Species: Escherichia coli K-12 MG1655
Database: RegulonDB 14.5
Location: 1310569-1310865, reverse strand
Promoter sequences: the transcription start is the capital letter

Genes in order:
1. yciI (b1251): protein YciI

Transcription units:
- yciI, from promoter yciIp, start -27 from yciI, sequence cttaacaaagacatcatctttccgttgcagatcttcgccctttcaaataacgtactttacAactttcccgaacaaggagtt. Weak evidence.
